Ahcy: innate immunity interactions
Curated in InnateDB. Organism: Mus musculus.

- Complex of 291 interactors (physical association; G3bp1 rna, Mug1 rna, Sepsecs rna, Kif24 rna, Rtn3 rna, Tmem210 rna, Bpifb5 rna, Bcas1 rna, Mamld1 rna, 4933411K16Rik rna, Mfge8 rna, Tead3 rna, Cope rna, P4htm rna, Dnttip1 rna, Rab11fip2 rna, Dnajc10 rna, Src rna, Fbxo28 rna, Fstl4 rna, Mrpl15 rna, Zc3h10 rna, Mob3b rna, Mt4 rna, Bdkrb1 rna, Hmox1 rna, 6030452D12Rik rna, Ubr3 rna, Ikbke rna, Ctnna1 rna, Dcaf7 rna, Kndc1 rna, Camk1g rna, Dcaf5 rna, Hira rna, Ranbp2 rna, Kpnb1 rna, Mink1 rna, BC025446 rna, 1700019G17Rik rna, Ddx17 rna, Taar9 rna, Pgf rna, Mapk8ip2 rna, Rps2 rna, Slc25a4 rna, Chid1 rna, Slc25a1 rna, Pycrl rna, Tmprss3 rna, Gm6460 rna, Draxin rna, Tnxb rna, Fus rna, Rangap1 rna, Stk17b rna, Gtpbp6 rna, Fgfr4 rna, Miox rna, 2310061C15Rik rna, Tnrc6c rna, Nlrc5 rna, Epn1 rna, Dlst rna, Neu1 rna, Asb13 rna, Rere rna, Luc7l2 rna, Srsf1 rna, Ccnc rna, Ebf4 rna, Chd4 rna, Mknk2 rna, Hadh rna, Scarf2 rna, 2310036O22Rik rna, Acsf2 rna, Cxcr4 rna, Ddi2 rna, Mtch2 rna, Zfp692 rna, Ifngr2 rna, March6 rna, Rundc3a rna, Snhg3 rna, Kpna2 rna, Sox15 rna, BC005537 rna, Hdac10 rna, Pcsk7 rna, Npm3 rna, Pfkl rna, Gabarap rna, Serpina10 rna, Ddx51 rna, Sdk2 rna, Csnk1g2 rna, Pi4ka rna, Rnf115 rna, Sumo3 rna, Gnpat rna, Masp2 rna, Tbrg4 rna, Vamp2 rna, Sdf2l1 rna, Alg9 rna, Cth rna, Parvg rna, Tssk5 rna, Sh3rf1 rna, Zranb2 rna, Sec24c rna, Recql5 rna, Psmd6 rna, Parl rna, Rsl24d1 rna, Rnf5 rna, Mdn1 rna, Rab4b rna, Rexo1 rna, Thumpd3 rna, Atp13a2 rna, Pou2af1 rna, Timm23 rna, Chd3 rna, Tmbim6 rna, Ifrd2 rna, Srsf5 rna, Gnas rna, Smg5 rna, Hnrnpab rna, Mal rna, Pex19 rna, Srpr rna, Rnf4 rna, Olfr1163 rna, Traf2 rna, Bap1 rna, Aspa rna, Shisa5 rna, Acaca rna, Ddx50 rna, Olfr684 rna, Rbx1 rna, Coq6 rna, Dtnb rna, Eif4g1 rna, Morc2a rna, Opn5 rna, Anapc2 rna, Lrrc33 rna, Rabggtb rna, Pdia6 rna, Tcf3 rna, Glt8d1 rna, Wdr61 rna, Inhbb rna, Adnp2 rna, Ilf3 rna, Ubp1 rna, Ranbp3 rna, R3hdm1 rna, Mcm7 rna, Xrn2 rna, Hiat1 rna, Mcm4 rna, Pa2g4 rna, P2rx4 rna, Dand5 rna, Slc29a1 rna, Elovl1 rna, Ccna2 rna, Rbm38 rna, Dtymk rna, Appbp2 rna, ORF61 rna, Mef2d rna, Mkrn1 rna, Tkt rna, Ddx49 rna, Dgkz rna, Amy1 rna, Nat10 rna, Ankzf1 rna, Cabin1 rna, Ptp4a2 rna, Lactb2 rna, Pml rna, Imp3 rna, Polr2d rna, Bst2 rna, Emd rna, 2010204K13Rik rna, D4Wsu53e rna, Lrrc71 rna, Rcl1 rna, Arhgap23 rna, Ahcy rna, Bhlhe40 rna, Cyb5r1 rna, Bag3 rna, Ivns1abp rna, Lphn1 rna, Ak2 rna, Spcs3 rna, Tug1 rna, Nedd8 rna, B4galt1 rna, Pitpnm2 rna, 2410001C21Rik rna, Actc1 rna, Rasal1 rna, Rnf123 rna, TDPOZ1 rna, 1300001I01Rik rna, Xrcc6bp1 rna, Rer1 rna, Cyb5b rna, Pcnp rna, Stmn1 rna, Nup62 rna, Gna11 rna, Ncapd2 rna, Dpp7 rna, Vipas39 rna, Arfgap1 rna, Cd72 rna, Mll2 rna, Klhdc2 rna, Mll3 rna, Rmnd1 rna, 2810008D09Rik rna, Wdr77 rna, Slc35c2 rna, Tlk2 rna, Pdcd6 rna, Irf3 rna, Rgl2 rna, Rrnad1 rna, Clk1 rna, BC005624 rna, Zcchc17 rna, Fermt3 rna, Dync1li1 rna, Ing4 rna, Ace rna, Mettl22 rna, Tef rna, Dnaja3 rna, Pafah1b3 rna, Pdcd11 rna, Atp2a1 rna, Sall1 rna, Ctsa rna, Atg4d rna, Rbm6 rna, Slc25a12 rna, Psmb7 rna, Dctn2 rna, Ino80 rna, Chtop rna, Fbxl3 rna, Bmi1 rna, Csnk1d rna, Arl1 rna, Clcn4-2 rna, Tuba3a rna, Oxct1 rna, Trim25 rna, Tbc1d23 rna, Pnp rna, Mbtd1 rna, Trim11 rna, Akt3 rna, Kif1c rna, Prpsap1 rna, Smap2 rna, Larp1 rna, Olfr456 rna, Supt4h1 rna, Spata2 rna, Uhrf1bp1l rna, Sae1 rna). rna immunoprecipitation, B cell, spleen, PMID 23553835